trikatu
Rattus norvegicus, Comparative Toxicogenomics Database, MeSH C540456

Interactions in context:
- trikatu inhibits the reaction [Freund's Adjuvant results in increased expression of CCL2 mRNA] (PMID 27613480)
- trikatu inhibits the reaction [Freund's Adjuvant results in increased expression of CCL2 protein] (PMID 27613480)
- trikatu inhibits the reaction [Freund's Adjuvant results in increased secretion of CCL2 protein] (PMID 27613480)
- trikatu inhibits the reaction [Freund's Adjuvant results in increased expression of IL17A mRNA] (PMID 27613480)
- trikatu inhibits the reaction [Freund's Adjuvant results in increased expression of IL17A protein] (PMID 27613480)
- trikatu inhibits the reaction [Freund's Adjuvant results in increased expression of IL1B mRNA] (PMID 27613480)
- trikatu inhibits the reaction [Freund's Adjuvant results in increased expression of IL1B protein] (PMID 27613480)
- trikatu inhibits the reaction [Freund's Adjuvant results in increased secretion of IL1B protein] (PMID 27613480)
- trikatu inhibits the reaction [Freund's Adjuvant results in increased expression of IL6 mRNA] (PMID 27613480)
- trikatu inhibits the reaction [Freund's Adjuvant results in increased expression of IL6 protein] (PMID 27613480)
- trikatu inhibits the reaction [Freund's Adjuvant results in increased secretion of IL6 protein] (PMID 27613480)
- trikatu inhibits the reaction [Freund's Adjuvant results in increased expression of JUN mRNA] (PMID 27613480)
- trikatu inhibits the reaction [Freund's Adjuvant results in increased expression of NOS2 mRNA] (PMID 27613480)
- trikatu inhibits the reaction [Freund's Adjuvant results in increased expression of PTGS2 mRNA] (PMID 27613480)
- trikatu inhibits the reaction [Freund's Adjuvant results in increased expression of PTGS2 protein] (PMID 27613480)
- trikatu inhibits the reaction [Freund's Adjuvant results in increased expression of and results in increased phosphorylation of RELA protein] (PMID 27613480)
- trikatu inhibits the reaction [Freund's Adjuvant results in increased expression of RELA mRNA] (PMID 27613480)
- trikatu inhibits the reaction [Freund's Adjuvant results in increased phosphorylation of RELA protein] (PMID 27613480)
- trikatu inhibits the reaction [Freund's Adjuvant results in increased expression of TNF mRNA] (PMID 27613480)
- trikatu inhibits the reaction [Freund's Adjuvant results in increased expression of TNF protein] (PMID 27613480)
- trikatu inhibits the reaction [Freund's Adjuvant results in increased secretion of TNF protein] (PMID 27613480)
- trikatu inhibits the reaction [Freund's Adjuvant results in increased expression of TNFSF11 mRNA] (PMID 27613480)
- trikatu inhibits the reaction [Freund's Adjuvant results in increased expression of TNFSF11 protein] (PMID 27613480)

Effects on cell and tissue processes:
- trikatu inhibits the reaction [Freund's Adjuvant results in increased inflammatory response], in Knee Joint, Synovial Membrane (PMID 27613480)
